EC 2.7.11.2: [pyruvate dehydrogenase (acetyl-transferring)] kinase (BRENDA) (part 1 of 7)

Protein in Homo sapiens: PDK4 (Q16654) (PDK4 (Q16654): isozyme PDK4; PDK4 (Q16654): isozyme 4, i.e. PDK4) [Rowles 1996]; isozymes PDK2 and PDK3 [Baker 2000]; 4 different isozymes: PDK1, PDK2, PDK3, PDK4; isozyme development via gene duplication, gene locations are: PDK1 in chromosome 2, PDK2 in chromosome 17, PDK3 in chromosome Xp22, PDK4 in chromosome 7q21q22 [Roche 2001]; isozyme PDK3 [Korotchkina 2001, Korotchkina 2004, Devedjiev 2007]; 4 different isozymes: PDK1, PDK2, PDK3, PDK4 [Roche 2003]; studied in [Kwon 2004, Savkur 2005, Tuganova 2005, Bao 2004, Kato 2005, Turvey 2005, Hiromasa 2003, Koukourakis 2005, Kim 2006, Roche 2007, Zhang 2006, Chokkalingam 2007, Li 2009, Contractor 2012, Newington 2012, Piao 2013, Jung 2016, Deng 2020]; isozymes PDHK1, PDHK2, PDHK3, and PDHK4 [Mayers 2005]; isozyme PDHK2; isozyme PDHK2 [Knoechel 2006]; isozymes PDK1-4 [Abbot 2005, Tso 2006]; female and male, isozyme PDK1-PDK4 [Spriet 2004]; isoyzmes PDK-2 and PDK-4 [Watt 2004]; isozyme PDK4 [Kwon 2006]; isozyme PDHK2 [Klyuyeva 2007, Hiromasa 2006]; PDK1 (Q15118) [Kato 2007, Hitosugi 2011, Meng 2014, Guo 2019]; PDK4 (Q16654) [Kukimoto-Niino 2011, Dlamini 2015, Lee 2015]; PDK1 (Q15118), PDK2 (Q15119), PDK3 (Q15120), PDK4 (Q16654) [Fereidoonnezhad 2016]
Reaction and mechanism in Homo sapiens: ATP + [pyruvate dehydrogenase (acetyl-transferring)] = ADP + [pyruvate dehydrogenase (acetyl-transferring)]phosphate (ordered reaction mechanism with ATP binding before E1) [Bao 2004]; ATP + [pyruvate dehydrogenase (acetyl-transferring)] = ADP + [pyruvate dehydrogenase (acetyl-transferring)]phosphate (ordered reaction mechanism with ATP binding first, overview) [Bao 2004]; ATP + [pyruvate dehydrogenase (acetyl-transferring)] = ADP + [pyruvate dehydrogenase (acetyl-transferring)]phosphate (allosteric R-T equilibrium as the mechanism for L2-stimulated PDK3 activity, the active cleft undergoes a conformational change from closed to open conformation upon stimulation by L2 binding releasing ADP) [Kato 2005]
Natural substrates and products in Homo sapiens: ATP + [pyruvate dehydrogenase (lipoamide)] => ADP + [pyruvate dehydrogenase (lipoamide)] phosphate [Rowles 1996]; ATP + [pyruvate dehydrogenase (lipoamide)] => ADP + [pyruvate dehydrogenase (lipoamide)] phosphate (catalyzes inactivation through phosphorylation of pyruvate dehydrogenase complex EC 1.2.4.1) [Rowles 1996, Baker 2000, Roche 2001, Korotchkina 2001, Roche 2003]; ATP + [pyruvate dehydrogenase (lipoamide)] => ADP + [pyruvate dehydrogenase (lipoamide)] phosphate (tissue-specific regulation of the pyruvate dehydrogenase complex in order to adjust glucose consumption) [Roche 2001, Roche 2003]; ATP + [pyruvate dehydrogenase (lipoamide)] => ADP + [pyruvate dehydrogenase (lipoamide)] phosphate (the enzyme is the primary regulator of flux through the mitochondrial pyruvate dehydrogenase complex) [Roche 2003]; PDK4 is critically important in the starved state because it helps prevent hypoglycemia, the enzyme is part of the pyruvate dehydrogenase complex PDC, detailed overview and modeling of the complex regulation and the molecular mechanisms [Kwon 2004]; regulation of pyruvate dehydrogenase kinase expression by the farnesoid X receptor, mechanism [Savkur 2005]; ATP + pyruvate dehydrogenase => ADP + phosphorylated pyruvate dehydrogenase [Tuganova 2005, Kato 2005]; ATP + pyruvate dehydrogenase -> ADP + phosphorylated pyruvate dehydrogenase (PDHK plays a key role in controlling the balance between glucose and lipid oxidation according to substrate supply, PDHK inhibition leads to increased PDH activity increasing glucose oxidation) [Mayers 2005]; ATP + pyruvate dehydrogenase -> ADP + phosphorylated pyruvate dehydrogenase [Bao 2004, Korotchkina 2004, Watt 2004, Koukourakis 2005]; ATP + pyruvate dehydrogenase -> ADP + phosphorylated pyruvate dehydrogenase (phosphorylation of E2-bound E1) [Bao 2004]; ATP + pyruvate dehydrogenase -> ADP + phosphorylated pyruvate dehydrogenase (a small pocket in the N-terminal region of PDHK2 is involved in enzyme regulation, the pocket is formed by residues L53, Y157, Y80, S83, I111, R112, H115, S153, R154, I157, R158, I161) [Knoechel 2006]; PDK regulates the pyruvate dehydrogenase multienzyme complex activity [Knoechel 2006]; peroxisome proliferator-activated receptors and insulin have regulatory functions in expression of isozymes PDK2 and PDK4, regulation mechanism [Abbot 2005]; rapid upregulation of isozyme PDK4 in skeletal muscle after prolonged exercise, PDK activity is increased during prolonged exercise, physiologic/metabolic state, overview [Watt 2004]
Natural substrates and products in Homo sapiens: ATP + pyruvate dehydrogenase -> ADP + phosphorylated pyruvate dehydrogenase (PDK is involved in fatty acid metabolism) [Turvey 2005]; additional information; comment, then products: pyruvate dehydrogenase kinase is part of the pyruvate dehydrogenase complex, regulation and component interactions, PDK2 binds the inner lipoyl domain L2, preferably in dimeric form, overview (not stated) [Hiromasa 2003]; the PDK/PDH pathway is reduced by 73% in non small cell lung carcinoma contributing to hypoxia-inducible factor-1 stability and aerobic glycolysis [Koukourakis 2005]; PDK4 expression is specifically regulated by retinoic acids, via retinoid receptors, and trichostatin A, an inhibitor of histone deacetylase [Kwon 2006]; additional information; comment, then products: hypoxia-inducible factor HIF-1, inducible e.g. by CoCl2, mediates the expression of PDK1, which inhibits the pyruvate dehydrogenase in the tricarboxylic cycle by phosphorylation, high PDK1 activity increases the ATP levels and prevents hypoxia-induced reactive oxygen species generation and apoptosis (not stated) [Kim 2006]; PDC activation also triggers apoptosis in cancer cells that selectively convert glucose to lactate, regulation of the pyruvate dehydrogenase complex, PDK4 overexpression in association with type I diabetes [Roche 2007]; PDHK2 is required for binding to the inner lipoyl domain L2 of the dihydrolipoyl acetyltransferase of the pyruvate dehydrogenase complex [Hiromasa 2006]; pyruvate dehydrogenase kinase isozymes are the molecular switch that down-regulates activity of the pyruvate dehydrogenase complex through reversible phosphorylation [Tso 2006]; phosphorylation of the pyruvate dehydrogenase complex PDC by the pyruvate dehydrogenase kinases PDK2 and PDK4 inhibits PDC activity, expression of the PDK genes is elevated in diabetes, leading to the decreased oxidation of pyruvate to acetyl-CoA, transcriptional regulation of the PDK4 gene by the estrogen-related receptors ERRalpha and ERRgamma, the ERRs are orphan nuclear receptors whose physiological roles include the induction of fatty acid oxidation in heart and muscle, overview [Zhang 2006]; PDK4 is involved in metabolic changes after induction by high-fat/low carbohydrate diet, overview [Chokkalingam 2007]; a homodimer of pyruvate dehydrogenase kinase is an integral part of the pyruvate dehydrogenase complex, PDC, to which it is anchore primarily through the inner lipoyl-bearing domains L2 of transacetylase component, binding structure, catalytic cycle of PDHK and its translocation over the PDC surface is thought to be mediated by the symmetric and asymmetric modes, in which the PDHK dimer binds to two and one L2-domain(s), respectively, overview [Devedjiev 2007]
Natural substrates and products in Homo sapiens: PDK isozymes are molecular switches that downregulate the pyruvate dehydrogenase complex PDC by reversible phosphorylation in mitochondria, L2 domain binding structure of isozyme PDK3, overview [Kato 2007]; ATP + [pyruvate dehydrogenase (acetyl-transferring)] -> ADP + [pyruvate dehydrogenase (acetyl-transferring)] phosphate [Li 2009, Contractor 2012, Fereidoonnezhad 2016, Jung 2016]; ATP + [pyruvate dehydrogenase A1 (acetyl-transferring)] -> ADP + [pyruvate dehydrogenase A1 (acetyl-transferring)] phosphate [Meng 2014]; ATP + SMAD1/5/8 protein -> ? [Lee 2015]; ATP + pyruvate dehydrogenase complex -> ADP + phosphorylated pyruvate dehydrogenase complex [Guo 2019]
Substrates and products in Homo sapiens: ATP + [pyruvate dehydrogenase (lipoamide)] => ADP + [pyruvate dehydrogenase (lipoamide)] phosphate [Baker 2000, Roche 2001]; ATP + [pyruvate dehydrogenase (lipoamide)] => ADP + [pyruvate dehydrogenase (lipoamide)] phosphate (pyruvate dehydrogenase complex substrate is inactivated by ATP-dependent phosphorylation of 3 serine residues on the E1 subunit) [Korotchkina 2001, Roche 2003]; ATP + [pyruvate dehydrogenase (lipoamide)] => ADP + [pyruvate dehydrogenase (lipoamide)] phosphate (the 3 serine phosphorylation sites of the E1 subunit are specifically and with different activity phosphorylated by the 4 isozymes, overview: site 1 is preferably utilized by PDK2, site 2 by PDK3, and site 3 is exclusively utilized by PDK1) [Korotchkina 2001]; activity depends on the buffer system, the reduction status of the lipoyl groups and on the serine phosphorylation site of the E1 subunit of the pyruvate dehydrogenase complex used as substrate [Korotchkina 2001]; ADP + pyruvate dehydrogenase => ADP + phosphorylated pyruvate dehydrogenase (phosphorylation of serine residues of the E1 PDC component) [Tuganova 2005]; ATP + pyruvate dehydrogenase => ADP + phosphorylated pyruvate dehydrogenase (phosphorylation of serine residues of the E1 PDC component) [Tuganova 2005]; ATP + pyruvate dehydrogenase -> ADP + phosphorylated pyruvate dehydrogenase (phosphorylation of 3 serine residues of the E2 domain, isozyme-specific activity) [Mayers 2005]; ATP + pyruvate dehydrogenase -> ADP + phosphorylated pyruvate dehydrogenase (phosphorylation of E2-bound E1, higher activity with reduced E2, enzyme stimulation reduces the amount of bound ADP) [Bao 2004]; ATP + pyruvate dehydrogenase -> ADP + phosphorylated pyruvate dehydrogenase (the pyruvate dehydrogenase is a component of the pyruvate dehydrogenase complex, PDC) [Bao 2004]; ATP + pyruvate dehydrogenase -> ADP + phosphorylated pyruvate dehydrogenase [Knoechel 2006, Turvey 2005]; ATP + pyruvate dehydrogenase => ADP + phosphorylated pyruvate dehydrogenase (phosphorylation of serine residues of the E1 component of pyruvate dehydrogenase complex PDC) [Kato 2005]; ATP + pyruvate dehydrogenase -> ADP + phosphorylated pyruvate dehydrogenase (PDK activity as component of the pyruvate dehydrogenase complex PDC binding the lipoyl domain of E2) [Korotchkina 2004]; pyruvate dehydrogenase kinase is part of the pyruvate dehydrogenase complex, regulation and component interactions, PDK2 binds the inner lipoyl domain L2, preferably in dimeric form, overview; products: (not stated) [Hiromasa 2003]
Substrates and products in Homo sapiens: hypoxia-inducible factor HIF-1, inducible e.g. by CoCl2, mediates the expression of PDK1, which inhibits the pyruvate dehydrogenase in the tricarboxylic cycle by phosphorylation, high PDK1 activity increases the ATP levels and prevents hypoxia-induced reactive oxygen species generation and apoptosis; products: (not stated) [Kim 2006]; PD kinase isozymes PDK1, PDK2, PDK3 and PDK4, reduce the active form of pyruvate dehydrogenase complex, PDC, via binding to the inner lipoyl domain L2 of the dihydrolipoyl acetyltransferase E2, PDK rapidly access their E2-bound PD substrate. The E2-enhanced activity of the widely distributed PDK2 is limited by dissociation of ADP from its C-terminal catalytic domain, and this is further slowed by pyruvate binding to the N-terminal regulatory domain, via the reverse of the PDC reaction, NADH and acetyl-CoA reductively acetylate lipoyl group of L2, which binds to the R domain and stimulates PDK2 activity by speeding up ADP dissociation, overall reaction of the pyruvate dehydrogenase complex, overview [Roche 2007]; interaction of PDK with L2 within the pyruvate dehydrogenase complex, overview [Tso 2006]; ligand binding by isozyme PDK1 involves the conserved Ser75 [Kato 2007]; ATP + Ac-YHGHSMSDPGVSYR -> ADP + [Ac-YHGHSMSDPGVSYR]phosphate [Kukimoto-Niino 2011]; ATP + PDHA1 -> ADP + phosphorylated PDHA1 [Hitosugi 2011]
Cofactors in Homo sapiens: ATP (dependent on) [Rowles 1996, Baker 2000, Roche 2001, Korotchkina 2001, Roche 2003]; ATP (causes a decrease in PDHK2 affinity for the L2 domain) [Tuganova 2005]; no activity with GTP [Tuganova 2005]; ATP [Mayers 2005, Bao 2004, Korotchkina 2004, Watt 2004, Turvey 2005, Hiromasa 2003, Koukourakis 2005, Kim 2006, Roche 2007, Tso 2006, Zhang 2006, Kato 2007, Li 2009, Contractor 2012, Newington 2012, Piao 2013]; ATP (ordered reaction mechanism with ATP) [Bao 2004]; ATP (binding site structure, involves Gly317 and Tyr320, and K+ ions) [Knoechel 2006]; ATP (L2 binding increases affinities for both ADP and ATP) [Kato 2005]; ATPgammaS (dissociation constants as ATP in binding to PDK3) [Kato 2005]; ATP (binding kinetics, ATP or ADP plus pyruvate at low concentration of about 0.1 mM cause PDHK2 dimer to associate to a tetramer. These changes make major contributions to synergistic inhibition of PDHK2 activity by ADP and pyruvate, overview) [Hiromasa 2006]; ATP (the ATP-binding loop in one PDHK3 subunit adopts an open conformation, implying that the nucleotide loading into the active site is mediated by the inactive pre-insertion binding mode) [Devedjiev 2007]; ATP (binding structure with isozyme PDK4, detailed overview) [Kukimoto-Niino 2011]
Metals and ions in Homo sapiens: K+ (activation) [Rowles 1996]; Mg2+ [Rowles 1996, Baker 2000, Roche 2001, Korotchkina 2001, Bao 2004, Knoechel 2006, Kato 2005, Korotchkina 2004, Turvey 2005, Kim 2006, Tso 2006, Kato 2007]; Cl- (activates) [Bao 2004, Roche 2007]; Cl- (required for stimulation of PDK2 by reduction and reductive acetylation of E2) [Bao 2004]; K+ (activates) [Bao 2004]; K+ (required for stimulation of PDK2 by reduction and reductive acetylation of E2) [Bao 2004]; K+ (binds via Gly319, involved in inhibition by ADP, Nov3r, and AZ12, and in binding of ATP) [Knoechel 2006]; KCl [Turvey 2005]; Mg2+ required [Hiromasa 2003]; Na+ hinders interaction between PDK2 and the inner lipoyl domain L2 [Hiromasa 2003]; K+ (activates, the Km for ATP is decreased and ADP inhibition is enhanced by elevating K+ ion levels, ligand-induced changes in K+ binding, overview) [Roche 2007]; Mg2+ (activates) [Roche 2007]; phosphate (activates) [Roche 2007]; K+ [Tso 2006]; Mg2+ (required) [Kukimoto-Niino 2011]; Mg2+ (rquired) [Contractor 2012]
Activators (+) in Homo sapiens: acetyl-CoA (domain-specific binding, isozymes PDK2 and PDK3) [Baker 2000, Roche 2003]; acetyl-CoA (synergism with NADH) [Baker 2000, Roche 2001]; dihydrolipoyl transacetylase (stimulation rates in different buffers, stimulating domains for the isozyme PDK2 and PDK3 differ, overview) [Baker 2000]; dihydrolipoyl transacetylase (lipoylation is required for binding, structural mutants stimulate less) [Baker 2000]; NADH (domain-specific binding, isozymes PDK2 and PDK3) [Baker 2000, Roche 2003]; NADH (synergism with acetyl-CoA) [Baker 2000]; phosphate (isozyme PDK43, direct inhibition and elevation of the Km for ATP) [Baker 2000]; dihydrolipoyl transacetylase (degree of interaction and mechanism differ for the 4 different isozymes) [Roche 2001, Korotchkina 2001, Roche 2003]; NADH [Roche 2001]; dihydrolipoyl transacetylase (activation in presence of a binding protein, referred to as dihydrolipoamide dehydrogenase-binding protein) [Korotchkina 2001]; dihydrolipoyl transacetylase (activation depends on the buffer system, the isozyme and the reduction status of the lipoyl groups) [Korotchkina 2001]; dihydrolipoyl transacetylase (dynamic, effector-modified interactions of the regulatory isozymes with the flexibly held outer domains of the core-forming dihydrolipoyl acetyl transferase component of pyruvate dehydrogenase complex to adapt the complex activity, regulatory mechanism) [Roche 2003]; glucocorticoids (regulate the basal expression level of PDK4, bind to a glucorticoid response element GRE located in the proximal promotor requiring binding of FOXO proteins, FOXO protein binding to the GRE can be inhibited by insulin, glucocorticoids act synergistically with retinoic acid) [Kwon 2004]; histone acetylation and transcription activation of gene PDK4 by retinoic acid and trichostatin A, retinoic acid acts synergistically with glucocorticoids, induction by dexamethasone can be inhibited by RU486 [Kwon 2004]; farnesoid X receptor agonists stimulate PDK4 expression in hepatocytes in vitro [Savkur 2005]; inner lipoyl-bearing domain 2 (i.e. L2, binding to the inner lipoyl domain L2 of E2 component of the PDC enzyme complex activates and regulates the enzyme by conformational changes and disrupting the ATP lid and eliminating product inhibition by ADP, mechanism, L2 binding strongly decreases PDHK2 affinity for ATP, strongest activation occurrs in presence of E1, E1-binding domain, and E2, overview) [Tuganova 2005]; effects of recombinant E2 component-derived deletion constructs on PDK activity, overview [Tuganova 2005]
Activators (+) in Homo sapiens: L2 domain (inner lipoyl domain of the E2 component of PDC, activates PDK2) [Bao 2004]; the enzyme is stimulated 3.45fold by NADH/NAD+ and/or acetyl-Co via reduction and reductive acetylation of the lipoyl moieties of pyruvate dehydrogenase complex component E2 dihydrolipoyl acetyltransferase requiring elevated levels of Cl- and K+, activation increases the kcat and Km for ATP [Bao 2004]; L2 domain of pyruvate dehydrogenase complex (binding to the inner lipoyl domains L2 of E2 component activate the enzyme by conformational changes and disrupting the ATP lid and eliminating product inhibition by ADP, binding structure, overview, L2 binding increases affinities for both ADP and ATP) [Kato 2005]; agonist activation of peroxisome proliferator-activated receptors alpha and delta specifically upregulates PDK4 transcription, while activation of peroxisome proliferator-activated receptor gamma specifically downregulates PDK2 transcription, reduced glucose levels increase expression levels of PDK2 and PDK4, the stimulation effect is reversed by insulin, insulin alone decreases the enzyme expression levels below basal values [Abbot 2005]; oleate (activates PDK2 and PDK4 nearly 2fold at 0.1 mM, not synergistic with palmitate, stimulation is completely inhibited by insulin at 0.001 mM) [Abbot 2005]; palmitate (activates PDK2 and PDK4 nearly 2fold at 0.1 mM, not synergistic with oleate, stimulation is completely inhibited by insulin at 0.001 mmM) [Abbot 2005]; the enzyme is stimulated by reduction or reduction/acetylation of the lipoyl moieties of pyruvate dehydrogenase complex component E2 [Korotchkina 2004]; fasting largely increases PDK4 expression, increases PDK3 expression, but effects PDK2 and PDK1 only slightly in skeletal muscle, overview, peroxisome proliferator-activated receptor-alpha PPAR-alpha protein and forkhead homologue FKHR in rhabdomyosarcoma are putative transcriptional activators of the enzyme [Spriet 2004]; rapid upregulation of isozyme PDK4 in skeletal muscle after prolonged exercise, PDK activity is increased 2.5fold during 240 min of exercise [Watt 2004]; PDK4 expression is induced by retinoic acids and trichostatin A [Kwon 2006]; hypoxia-inducible factor HIF-1 induces PDK1 expression, PDK1 is a direct target gene of HIF-1 [Kim 2006]; acetyl-CoA (stimulation by acetyl-CoA requires both K+ and at least one anion, phosphate or chloride, mechanisms for stimulation of PDK2, via the reverse of the PDC reaction, NADH and acetyl-CoA reductively acetylate lipoyl group of L2, which binds to the R domain and stimulates PDK2 activity by speeding up ADP dissociation, overview) [Roche 2007]
Activators (+) in Homo sapiens: NADH (stimulation by NADH requires both K+ and at least one anion, phosphate or chloride, mechanisms for stimulation of PDK2, via the reverse of the PDC reaction, NADH and acetyl-CoA reductively acetylate lipoyl group of L2, which binds to the R domain and stimulates PDK2 activity by speeding up ADP dissociation, overview) [Roche 2007]; lipoyl domain L2 (L2 of the PDK3-containing pyruvate dehydrogenase complex induces a cross-tail conformation in PDK3, resulting in an opening of the active site cleft and the stimulation of kinase activity) [Tso 2006]; the peroxisome proliferator-activated receptor gamma coactivator, PGC-1gamma, as well as estrogen-related receptors ERRalpha and ERRgamma stimulate the expression of isozymes PDK2 and PDK4, the latter being inhibited by insulin, expression of the PDK genes is elevated in diabetes, leading to the decreased oxidation of pyruvate to acetyl-CoA, overview [Zhang 2006]; PDK4 expression is 2fold induced in high-fat/low carbohydrate diet and is blunted under basal and clamp conditions after high-fat diet, overview [Chokkalingam 2007]; AZD7545 (structural mechanisms for inhibition of pyruvate dehydrogenase kinase isozymes, binding structure analysis, overview, when the E2p/E3BP core is absent, AZD7545 stimulates scaffold-free basal PDK1 and PDK3 activities to 1.3fold and 10fold, respectively) [Kato 2007]; acetyl-CoA (Pdk2-specific activity increases if acetyl-CoA and NADH levels increase, but decreases if pyruvate levels increase) [Contractor 2012]; NADH (Pdk2-specific activity increases if acetyl-CoA and NADH levels increase, but decreases if pyruvate levels increase) [Contractor 2012]; tyrosine phosphorylation enhances PDHK1 kinase activity by promoting ATP and pyruvate dehydrogenase complex binding [Hitosugi 2011]
Inhibitors (-) in Homo sapiens: ADP (50-60% inhibition of isozyme PDK3, in presence of dihydrolipoyl transacetylase 70%) [Baker 2000]; Dichloroacetate (inhibition of isozyme PDK3 is independent of dihydrolipoyl transacetylase, while isozyme PDK2 is more sensitive to inhibition when bound to it) [Baker 2000]; carnitine, acetylcarnitine, malate, spermine, and calcium have no effect on isozyme PDK3 in presence of dihydrolipoyl transacetylase [Baker 2000]; thiamine diphosphate [Baker 2000]; ADP (synergism with pyruvate) [Roche 2001, Roche 2003]; Dichloroacetate [Roche 2001, Li 2009, Fereidoonnezhad 2016, Meng 2014, Lee 2015, Guo 2019, Deng 2020]; pyruvate [Roche 2001, Roche 2007]; pyruvate (very weak inhibition) [Roche 2003]; insulin regulate the basal expression level of PDK4 by inhibiting the glucocorticoid-dependent stimulation of PDK4 expression via inactivation of FOXO proteins, FOXO proteins bind to the insulin response element which is required for the glucocorticoid response [Kwon 2004]; effects of recombinant E2 component-derived deletion constructs on PDK activity, overview [Tuganova 2005]; AZD7545 (noncompetitive to ATP) [Mayers 2005]; adenosine 5'-[beta,gamma-imido]triphosphate [Bao 2004]; ADP (product inhibition, competitive to ATP, synergistic with pyruvate, PDK2, ADP, and pyruvate form a dead-end complex) [Bao 2004]; pyruvate (product inhibition, synergistic with ADP, PDK2, ADP, and pyruvate form a dead-end complex) [Bao 2004]; ADP (binding site structure, involves Gly319 and Phe318, and K+ ions) [Knoechel 2006]; AZ12 (i.e. N-[4-([ethylanilino]sulfonyl)2-methylphenyl]-3,3,3-trifluoro-2-hydroxy-2-methylpropanamide, binding structure, requires K+ for inhibition) [Knoechel 2006]; Dichloroacetate (binds at the pyruvate binding site, binding structure, involves e.g. Arg154) [Knoechel 2006]; Nov3r (i.e. (4-[(2,5)-dimethyl-4-(3,3,3-trifluoro-2-hydroxy-2-methyl-propanoyl)piperazinyl]carbonyl)benzonitrile, binding structure, requires K+ for inhibition) [Knoechel 2006]; Pfz3 (i.e. N-(2-aminoethyl)-2-(3-chloro-4-[(4-isopropylbenzyl)oxy]phenyl)acetamide, binding site structure, involves e.g. the R domain, allosteric inhibition mechanism, overview) [Knoechel 2006]; ADP (product inhibition, L2 binding increases affinities for both ADP and ATP) [Kato 2005]; insulin reverses the stimulation effect of reduced glucose levels increasing expression levels of PDK2 and PDK4, insulin alone decreases the enzyme expression levels below basal values, insulin effects on the enzyme are inhibited by phosphoatidyl 3-kinase inhibitors wortmannin and LY294002, i.e. 2-(4-morpholinyl)-8-phenyl-4H-1-benzopyran-4-one [Abbot 2005]

References:
[Rowles 1996] Rowles, J.; Scherer, S.W.; Xi, T.; Majer, M.; Nickle, D.C.; Rommens, J.M.; Popov, K.M.; Harris, R.A.; Riebow, N.L.; et al. Cloning and characterization of PDK4 on 7q21.3 encoding a fourth pyruvate dehydrogenase kinase isoenzyme in human (1996), J. Biol. Chem., 271, 22376-22382.
[Baker 2000] Baker, J.C.; Yan, X.; Peng, T.; Kasten, S.; Roche, T.E. Marked differences between two isoforms of human pyruvate dehydrogenase kinase (2000), J. Biol. Chem., 275, 15773-15781.
[Roche 2001] Roche, T.E.; Baker, J.C.; Yan, X.; Hiromasa, Y.; Gong, X.; Peng, T.; Dong, J.; Turkan, A.; Kasten, S.A. Distinct regulatory properties of pyruvate dehydrogenase kinase and phosphatase isoforms (2001), Prog. Nucleic Acid Res. Mol. Biol., 70, 33-75.
[Korotchkina 2001] Korotchkina, L.G.; Patel, M.S. Site specificity of four pyruvate dehydrogenase kinase isoenzymes toward the three phosphorylation sites of human pyruvate dehydrogenase (2001), J. Biol. Chem., 276, 37223-37229.
[Roche 2003] Roche, T.E.; Hiromasa, Y.; Turkan, A.; Gong, X.; Peng, T.; Yan, X.; Kasten, S.A.; Bao, H.; Dong, J. Essential roles of lipoyl domains in the activated function and control of pyruvate dehydrogenase kinases and phosphatase isoform 1 (2003), Eur. J. Biochem., 270, 1050-1056.
[Kwon 2004] Kwon, H.S.; Harris, R.A. Mechanisms responsible for regulation of pyruvate dehydrogenase kinase 4 gene expression (2004), Adv. Enzyme Regul., 44, 109-121.
[Savkur 2005] Savkur, R.S.; Bramlett, K.S.; Michael, L.F.; Burris, T.P. Regulation of pyruvate dehydrogenase kinase expression by the farnesoid X receptor (2005), Biochem. Biophys. Res. Commun., 329, 391-396.
[Tuganova 2005] Tuganova, A.; Popov, K.M. Role of protein-protein interactions in the regulation of pyruvate dehydrogenase kinase activity (2005), Biochem. J., 387, 147-153.
[Mayers 2005] Mayers, R.M.; Leighton, B.; Kilgour, E. PDH kinase inhibitors: a novel therapy for Type II diabetes? (2005), Biochem. Soc. Trans., 33, 367-370.
[Bao 2004] Bao, H.; Kasten, S.A.; Yan, X.; Roche, T.E. Pyruvate dehydrogenase kinase isoform 2 activity limited and further inhibited by slowing down the rate of dissociation of ADP (2004), Biochemistry, 43, 13432-13441.
[Knoechel 2006] Knoechel, T.R.; Tucker, A.D.; Robinson, C.M.; Phillips, C.; Taylor, W.; Bungay, P.J.; Kasten, S.A.; Roche, T.E.; Brown, D.G. Regulatory roles of the N-terminal domain based on crystal structures of human pyruvate dehydrogenase kinase 2 containing physiological and synthetic ligands (2006), Biochemistry, 45, 402-415.
[Kato 2005] Kato, M.; Chuang, J.L.; Tso, S.C.; Wynn, R.M.; Chuang, D.T. Crystal structure of pyruvate dehydrogenase kinase 3 bound to lipoyl domain 2 of human pyruvate dehydrogenase complex (2005), EMBO J., 24, 1763-1774.
[Abbot 2005] Abbot, E.L.; McCormack, J.G.; Reynet, C.; Hassall, D.G.; Buchan, K.W.; Yeaman, S.J. Diverging regulation of pyruvate dehydrogenase kinase isoform gene expression in cultured human muscle cells (2005), FEBS J., 272, 3004-3014.
[Korotchkina 2004] Korotchkina, L.G.; Sidhu, S.; Patel, M.S. R-lipoic acid inhibits mammalian pyruvate dehydrogenase kinase (2004), Free Radic. Res., 38, 1083-1092.
[Spriet 2004] Spriet, L.L.; Tunstall, R.J.; Watt, M.J.; Mehan, K.A.; Hargreaves, M.; Cameron-Smith, D. Pyruvate dehydrogenase activation and kinase expression in human skeletal muscle during fasting (2004), J. Appl. Physiol., 96, 2082-2087.
[Watt 2004] Watt, M.J.; Heigenhauser, G.J.; LeBlanc, P.J.; Inglis, J.G.; Spriet, L.L.; Peters, S.J. Rapid upregulation of pyruvate dehydrogenase kinase activity in human skeletal muscle during prolonged exercise (2004), J. Appl. Physiol., 97, 1261-1267.
[Turvey 2005] Turvey, E.A.; Heigenhauser, G.J.; Parolin, M.; Peters, S.J. Elevated n-3 fatty acids in a high-fat diet attenuate the increase in PDH kinase activity but not PDH activity in human skeletal muscle (2005), J. Appl. Physiol., 98, 350-355.
[Hiromasa 2003] Hiromasa, Y.; Roche, T.E. Facilitated interaction between the pyruvate dehydrogenase kinase isoform 2 and the dihydrolipoyl acetyltransferase (2003), J. Biol. Chem., 278, 33681-33693.
[Koukourakis 2005] Koukourakis, M.I.; Giatromanolaki, A.; Sivridis, E.; Gatter, K.C.; Harris, A.L. Pyruvate dehydrogenase and pyruvate dehydrogenase kinase expression in non small cell lung cancer and tumor-associated stroma (2005), Neoplasia, 7, 1-6.
[Kwon 2006] Kwon, H.; Huang, B.; Jeoung, N.H.; Wu, P.; Steussy, C.N.; Harris, R.A. Retinoic acids and trichostatin A (TSA), a histone deacetylase inhibitor, induce human pyruvate dehydrogenase kinase 4 (PDK4) gene expression (2006), Biochim. Biophys. Acta, 1759, 141-151.
[Kim 2006] Kim, J.W.; Tchernyshyov, I.; Semenza, G.L.; Dang, C.V. HIF-1-mediated expression of pyruvate dehydrogenase kinase: a metabolic switch required for cellular adaptation to hypoxia (2006), Cell Metab., 3, 177-185.
[Roche 2007] Roche, T.E.; Hiromasa, Y. Pyruvate dehydrogenase kinase regulatory mechanisms and inhibition in treating diabetes, heart ischemia, and cancer (2007), Cell. Mol. Life Sci., 64, 830-849.
[Klyuyeva 2007] Klyuyeva, A.; Tuganova, A.; Popov, K.M. Amino acid residues responsible for the recognition of dichloroacetate by pyruvate dehydrogenase kinase 2 (2007), FEBS Lett., 581, 2988-2992.
[Hiromasa 2006] Hiromasa, Y.; Hu, L.; Roche, T.E. Ligand-induced effects on pyruvate dehydrogenase kinase isoform 2 (2006), J. Biol. Chem., 281, 12568-12579.
[Tso 2006] Tso, S.C.; Kato, M.; Chuang, J.L.; Chuang, D.T. Structural determinants for cross-talk between pyruvate dehydrogenase kinase 3 and lipoyl domain 2 of the human pyruvate dehydrogenase complex (2006), J. Biol. Chem., 281, 27197-27204.
[Zhang 2006] Zhang, Y.; Ma, K.; Sadana, P.; Chowdhury, F.; Gaillard, S.; Wang, F.; McDonnell, D.P.; Unterman, T.G.; Elam, M.B.; Park, E.A. Estrogen-related receptors stimulate pyruvate dehydrogenase kinase isoform 4 gene expression (2006), J. Biol. Chem., 281, 39897-39906.
[Chokkalingam 2007] Chokkalingam, K.; Jewell, K.; Norton, L.; Littlewood, J.; van Loon, L.J.; Mansell, P.; Macdonald, I.A.; Tsintzas, K. High-fat/low-carbohydrate diet reduces insulin-stimulated carbohydrate oxidation but stimulates nonoxidative glucose disposal in humans: An important role for skeletal muscle pyruvate dehydrogenase kinase 4 (2007), J. Clin. Endocrinol. Metab., 92, 284-292.
[Devedjiev 2007] Devedjiev, Y.; Steussy, C.N.; Vassylyev, D.G. Crystal structure of an asymmetric complex of pyruvate dehydrogenase kinase 3 with lipoyl domain 2 and its biological implications (2007), J. Mol. Biol., 370, 407-416.
[Kato 2007] Kato, M.; Li, J.; Chuang, J.L.; Chuang, D.T. Distinct structural mechanisms for inhibition of pyruvate dehydrogenase kinase isoforms by AZD7545, dichloroacetate, and radicicol (2007), Structure, 15, 992-1004.
[Li 2009] Li, J.; Kato, M.; Chuang, D.T. Pivotal role of the C-terminal DW-motif in mediating inhibition of pyruvate dehydrogenase kinase 2 by dichloroacetate (2009), J. Biol. Chem., 284, 34458-34467.
[Kukimoto-Niino 2011] Kukimoto-Niino, M.; Tokmakov, A.; Terada, T.; Ohbayashi, N.; Fujimoto, T.; Gomi, S.; Shiromizu, I.; Kawamoto, M.; Matsusue, T.; Shirouzu, M.; Yokoyama, S. Inhibitor-bound structures of human pyruvate dehydrogenase kinase 4 (2011), Acta Crystallogr. Sect. D, 67, 763-773.
[Contractor 2012] Contractor, T.; Harris, C.R. p53 negatively regulates transcription of the pyruvate dehydrogenase kinase Pdk2 (2012), Cancer Res., 72, 560-567.
[Newington 2012] Newington, J.T.; Rappon, T.; Albers, S.; Wong, D.Y.; Rylett, R.J.; Cumming, R.C. Overexpression of pyruvate dehydrogenase kinase 1 and lactate dehydrogenase A in nerve cells confers resistance to amyloid beta and other toxins by decreasing mitochondrial respiration and reactive oxygen species production (2012), J. Biol. Chem., 287, 37245-37258.
[Piao 2013] Piao, L.; Sidhu, V.K.; Fang, Y.H.; Ryan, J.J.; Parikh, K.S.; Hong, Z.; Toth, P.T.; Morrow, E.; Kutty, S.; Lopaschuk, G.D.; Archer, S.L. FOXO1-mediated upregulation of pyruvate dehydrogenase kinase-4 (PDK4) decreases glucose oxidation and impairs right ventricular function in pulmonary hypertension: therapeutic benefits of dichloroacetate (2013), J. Mol. Med., 91, 333-346.
[Hitosugi 2011] Hitosugi, T.; Fan, J.; Chung, T.W.; Lythgoe, K.; Wang, X.; Xie, J.; Ge, Q.; Gu, T.L.; Polakiewicz, R.D.; Roesel, J.L.; Chen, G.Z.; Boggon, T.J.; Lonial, S.; Fu, H.; Khuri, F.R.; Kang, S.; Chen, J. Tyrosine phosphorylation of mitochondrial pyruvate dehydrogenase kinase 1 is important for cancer metabolism (2011), Mol. Cell, 44, 864-877.
[Dlamini 2015] Dlamini, Z.; Ntlabati, P.; Mbita, Z.; Shoba-Zikhali, L. Pyruvate dehydrogenase kinase 4 (PDK4) could be involved in a regulatory role in apoptosis and a link between apoptosis and insulin resistance (2015), Exp. Mol. Pathol., 98, 574-584.
[Fereidoonnezhad 2016] Fereidoonnezhad, M.; Faghih, Z.; Mojaddami, A.; Sakhteman, A.; Rezaei, Z. A comparative docking studies of dichloroacetate analogues on four isozymes of pyruvate dehydrogenase kinase in humans (2016), Indian J. Pharm. Edu. Res., 50, S32-S38.
[Meng 2014] Meng, T.; Zhang, D.; Xie, Z.; Yu, T.; Wu, S.; Wyder, L.; Regenass, U.; Hilpert, K.; Huang, M.; Geng, M.; Shen, J. Discovery and optimization of 4,5-diarylisoxazoles as potent dual inhibitors of pyruvate dehydrogenase kinase and heat shock protein 90 (2014), J. Med. Chem., 57, 9832-9843.
[Lee 2015] Lee, S.J.; Jeong, J.Y.; Oh, C.J.; Park, S.; Kim, J.Y.; Kim, H.J.; Doo Kim, N.; Choi, Y.K.; Do, J.Y.; Go, Y.; Ha, C.M.; Ha, C.M.; Choi, J.Y.; Huh, S.; Ho Jeoung, N.; Lee, K.U.; Choi, H.S.; Wang, Y.; Park, K.G.; Harris, R.A.; Lee, I.K. Pyruvate dehydrogenase kinase 4 promotes vascular calcification via SMAD1/5/8 phosphorylation (2015), Sci. Rep., 5, 16577.
[Jung 2016] Jung, G.S.; Jeon, J.H.; Choi, Y.K.; Jang, S.Y.; Park, S.Y.; Kim, S.W.; Byun, J.K.; Kim, M.K.; Lee, S.; Shin, E.C.; Lee, I.K.; Kang, Y.N.; Park, K.G. Pyruvate dehydrogenase kinase regulates hepatitis C virus replication (2016), Sci. Rep., 6, 30846.
[Guo 2019] Guo, F.; Zhao, S.; Li, X. Discovery of novel pyruvate dehydrogenase kinases inhibitors by screening of an in-house small molecule library for anti-lung cancer therapeutics (2019), Bioorg. Med. Chem. Lett., 29, 291-296 .
[Deng 2020] Deng, X.; Wang, Q.; Cheng, M.; Chen, Y.; Yan, X.; Guo, R.; Sun, L.; Li, Y.; Liu, Y. Pyruvate dehydrogenase kinase 1 interferes with glucose metabolism reprogramming and mitochondrial quality control to aggravate stress damage in cancer (2020), J. Cancer, 11, 962-973 .